The Firmicute phage φU53 Holin (φU53 Holin) Family (TC 1.E.13)
============================================================

Transporter Classification Database family. Class 1: Channels/Pores; subclass 1.E: Holins.

See 1.E for a generalized description of Holins.